Cell type: monocyte
Species: Mus musculus
Database: MetaMarkers
Tissue: bone marrow

Top markers by recurrence across datasets (200):
Cd74, H2-Aa, H2-Eb1, Plbd1, H2-Ab1, Mpeg1, Naaa, Id2, Ahnak, Ccr2, Lgals3, Ctss, S100a6, Rnase6, Cd52, Irf8, Pld4, Ctsh, Aif1, Ckb, Lsp1, Crip1, Tyrobp, Ms4a6c, Itgb2,
Itgb7, Gsn, Lyz2, Cd68, Plekho1, Jaml, Klf2, Batf3, Olfm1, Pid1, Ifi205, Tgfbi, Clec4a1, Marchf1, Cybb, Fgr, Csf1r, Clec4a3, Ms4a6d, Mmp8, Vcan, Lpl, Clec4n, Spint1, Pla2g7,
F13a1, Itgam, Ccr1, F10, Gpnmb, Saa3, Igsf6, Cst3, Psap, Tmsb4x, Actb, Tmsb10, Actg1, Vim, Anxa2, Calm1, Sh3bgrl3, Gm2a, Coro1a, Arpc2, H2-DMa, Alox5ap, Anxa6, Fcer1g, Anxa5,
Npc2, Rgs2, Grn, Unc93b1, Selplg, Napsa, Tapbp, Cdc42, S100a4, Gnai2, Ptms, Serf2, Efhd2, Arpc1b, Lcp1, Myo1f, Actr3, Otulinl, S100a10, Cotl1, Ucp2, S100a11, Psmb8, Fxyd5, Ly86,
Cd48, Flna, Myl6, Tpm4, Capzb, Cyrib, Taldo1, Ctsb, Lgals1, Atox1, Samhd1, Arhgdia, Ppt1, Nfkb1, Cd53, Gltp, Shisa5, Ptprc, Emp3, Man2b1, Msn, 5031439G07Rik, Cfp, Myadm, Cnn2,
Ctsz, Pfn1, Serp1, Ier5, Sat1, Sp100, Lyn, Hcls1, Btg1, Rassf4, Fgd2, Klf4, Ms4a4c, Rbms1, Kctd12, Rnh1, Syngr2, Hck, Evi2a, Pomp, Irf5, Pitpna, Iqgap1, Clic1, Ptpn6,
Psme1, Ftl1, Reep5, Dbnl, Ppm1m, Fmnl1, Ccl6, Skap2, Csf2ra, Lbh, Btg2, Scpep1, Arpc5, Cbfa2t3, Mndal, Rab32, Mcl1, Sla, Atp6v1g1, Myo1g, Gpsm3, Tspo, Ctsc, Slc46a3, Junb,
Klf6, Camk1d, Tifab, Zyx, Pkib, Fnbp1, Tnni2, Arpc3, Capza2, Rac1, Rab43, Itm2b, Rhoa, Prkcd, Nrp1, Itm2c, Erp29, Ccnd1, Wdr1, Gabarap, Commd8, Evl, Gns, Naga, Myl12b
